slc8a3 (ZFIN:ZDB-GENE-050810-1)
Organism: Danio rerio
Type: Gene Ontology causal activity model

Annotated activities:
- slc8a3 has calcium:sodium antiporter activity [PMID 15741504]
- slc8a3 acts causally upstream of or within calcium ion transport [PMID 15741504]
Other statements:
- slc8a3 (located in membrane) [PMID 15741504]